# The Prophage Hp1 Holin (Hp1Hol) Family (TC 1.E.46)

Transporter Classification Database family. Class 1: Channels/Pores; subclass 1.E: Holins.

This family consists of a single putative holin of 69 aas and 1 or 2 TMSs. It derives from the firmicute, Clostridium hathewayi DSM 13479.